# CDH8
Organism: Homo sapiens
Protein name: Cadherin-8

Receptors in cell-cell communication lists:
CDH11 (Cadherin-11): listed by ConnectomeDB2025; inferred from the human pair; PMID 29742438
CDH8 (Cadherin-8): listed by ConnectomeDB2025; inferred from the human pair; PMID 29742438